Hypoxic signaling connected to Siah
The Ubiquitin Ligase Siah2 and the Hypoxia Response. Koh Nakayama, et al. Mol Cancer Res. ;7(4):443-451. PMC2860273, F1

Hypoxic signaling connected to Siah. Under the hypoxia condition, hypoxia-activated p38 and Akt pathways positively regulate Siah2 activity through phosphorylation and induction, respectively. Siah2 is phosphorylated by p38 on its serine and threonine residues, which will enhance its activity. Akt pathway increases the abundance of Siah2 by induction of its mRNA through signaling pathways yet to be clarified. Induced and activated Siah2 modulates the hypoxic signaling through PHD3 degradation and HIF-1α stabilization on one hand. Although, it is not yet identified, other Siah2 substrates would also play roles on hypoxic signaling by both HIF-1α-dependent and -independent mechanism.

Automatic matches of the figure's words to Homo sapiens gene names (unchecked): AKT3, HIF1A, EGLN3, AKT1, SIAH2, MAPK13, AKT2, MAPK12, MAPK11, MAPK14
